One subsystem of hp26695 (BioModels MODEL2404260001), a genome-scale metabolic model of an unnamed organism: 19 reactions and 22 genes.
The model assigns no subsystems; reactions are grouped by the KEGG pathway of their KEGG reaction, so a group may be only a fragment of its pathway.

1. Glutamyl-tRNA synthetase, EC 6.1.1.17, 6.1.1.24
   ATP C10H12N5O13P3 + L-Glutamate + TRNA (Glu) => AMP + L-Glutamyl-tRNA(Glu) + Diphosphate  (cytosol)
   Genes: gltX2 or gltX1

2. Alanyl-tRNA synthetase, EC 6.1.1.7
   TRNA(Ala) + L-Alanine + ATP C10H12N5O13P3 => L-Alanyl-tRNA(Ala) + AMP + Diphosphate  (cytosol)
   Genes: alaS

3. Aspartyl-tRNA synthetase, EC 6.1.1.12, 6.1.1.23
   TRNA(Asp) + L-Aspartate + ATP C10H12N5O13P3 => L-Aspartyl-tRNA(Asp) + AMP + Diphosphate  (cytosol)
   Genes: aspS

4. Glycyl-tRNA synthetase, EC 6.1.1.14
   TRNA(Gly) + ATP C10H12N5O13P3 + Glycine => Glycyl-tRNA(Gly) + AMP + Diphosphate  (cytosol)
   Genes: glyQ and glyS

5. Threonyl-tRNA synthetase, EC 6.1.1.3
   TRNA(Thr) + ATP C10H12N5O13P3 + L-Threonine => L-Threonyl-tRNA(Thr) + AMP + Diphosphate  (cytosol)
   Genes: thrS

6. Seryl-tRNA synthetase, EC 6.1.1.11
   TRNA(Ser) + ATP C10H12N5O13P3 + L-Serine => L-Seryl-tRNA(Ser) + AMP + Diphosphate  (cytosol)
   Genes: serS

7. Cysteinyl-tRNA synthetase, EC 6.1.1.16
   TRNA(Cys) + ATP C10H12N5O13P3 + L-Cysteine => L-Cysteinyl-tRNA(Cys) + AMP + Diphosphate  (cytosol)
   Genes: cysS

8. Methionyl-tRNA synthetase, EC 6.1.1.10
   TRNA(Met) + ATP C10H12N5O13P3 + L-Methionine => AMP + L-Methionyl-tRNA (Met) + Diphosphate  (cytosol)
   Genes: metG

9. Methionyl-tRNA formyltransferase, EC 2.1.2.9
   L-Methionyl-tRNA (Met) + 10-Formyltetrahydrofolate => N-Formylmethionyl-tRNA + H+ + 5,6,7,8-Tetrahydrofolate  (cytosol)
   Genes: fmt

10. Valyl-tRNA synthetase, EC 6.1.1.9
   TRNA(Val) + ATP C10H12N5O13P3 + L-Valine => L-Valyl-tRNA(Val) + AMP + Diphosphate  (cytosol)
   Genes: valS

11. Leucyl-tRNA synthetase, EC 6.1.1.4
   TRNA(Leu) + ATP C10H12N5O13P3 + L-Leucine => L-Leucyl-tRNA(Leu) + AMP + Diphosphate  (cytosol)
   Genes: leuS

12. Isoleucyl-tRNA synthetase, EC 6.1.1.5
   TRNA(Ile) + ATP C10H12N5O13P3 + L-Isoleucine => L-Isoleucyl-tRNA(Ile) + AMP + Diphosphate  (cytosol)
   Genes: ileS

13. Arginyl-tRNA synthetase, EC 6.1.1.19
   TRNA(Arg) + L-Arginine + ATP C10H12N5O13P3 => L-Arginyl-tRNA(Arg) + AMP + Diphosphate  (cytosol)
   Genes: argS

14. Prolyl-tRNA synthetase, EC 6.1.1.15
   TRNA(Pro) + ATP C10H12N5O13P3 + L-Proline => L-Prolyl-tRNA(Pro) + AMP + Diphosphate  (cytosol)
   Genes: proS

15. Histidyl-tRNA synthetase, EC 6.1.1.21
   TRNA(His) + ATP C10H12N5O13P3 + L-Histidine => L-Histidyl-tRNA(His) + AMP + Diphosphate  (cytosol)
   Genes: hisS

16. Phenylalanyl-tRNA synthetase, EC 6.1.1.20
   TRNA(Phe) + ATP C10H12N5O13P3 + L-Phenylalanine => L-Phenylalanyl-tRNA(Phe) + AMP + Diphosphate  (cytosol)
   Genes: pheT and pheS

17. Tyrosyl-tRNA synthetase, EC 6.1.1.1
   TRNA(Tyr) + ATP C10H12N5O13P3 + L-Tyrosine => L-Tyrosyl-tRNA(Tyr) + AMP + Diphosphate  (cytosol)
   Genes: tyrS

18. Tryptophanyl-tRNA synthetase, EC 6.1.1.2
   TRNA(Trp) + ATP C10H12N5O13P3 + L-Tryptophan => L-Tryptophanyl-tRNA(Trp) + AMP + Diphosphate  (cytosol)
   Genes: trpS

19. Selenocysteine synthase, EC 2.9.1.1
   Selenophosphate + L-Seryl-tRNA(Sec) => L-Selenocysteinyl-tRNA(Sec) + Phosphate + H+  (cytosol)
   Genes: selA

Genes: gltX2, gltX1, alaS, aspS, glyQ, glyS, thrS, serS, cysS, fmt, metG, valS, leuS, ileS, argS, proS, hisS, pheT, pheS, tyrS, trpS, selA

Subsystem: Aminoacyl-tRNA biosynthesis